Rack1 (MGI:MGI:101849)
GO-CAM causal activity model. Organism: Mus musculus.

Annotated activities:
- Rack1 acts causally upstream of or within intracellular protein localization [sequence orthology: PMID 11099474]
- Rack1 acts causally upstream of or within pigmentation [mutant phenotype: PMID 23212600]
- Rack1 acts causally upstream of or within translation [mutant phenotype: PMID 23212600]
- Rack1 acts causally upstream of or within intracellular signal transduction [sequence orthology: PMID 11099474]
- Rack1 has protein kinase C binding [sequence orthology: PMID 11099474]
- Rack1 has signaling receptor activity [sequence orthology: PMID 11099474]
Other statements:
- Rack1 (located in cytoplasm) [direct assay: PMID 12826667]
- Rack1 (located in neuronal cell body (part of CNS neuron (sensu Vertebrata); part of amygdala)) [direct assay: PMID 16414032]
- Rack1 (located in neuronal cell body (part of cerebellum Purkinje cell layer; part of Purkinje cell)) [direct assay: PMID 16414032]
- Rack1 (located in neuronal cell body (part of hippocampus; part of pyramidal neuron)) [direct assay: PMID 16414032]
- Rack1 (located in neuronal cell body (part of pyramidal neuron; part of cerebral cortex)) [direct assay: PMID 16414032]